MNXR204238: reaction in the MetaNetX namespace

Reaction: beta-D-arabinopyranose = D-ribulose
Mass and charge balanced.
Compounds:
- beta-D-arabinopyranose (MNXM1369504; chebi:46996), C5H10O5, charge 0, SMILES O[C@H]1[C@H](O)[C@H](O)OC[C@H]1O
- D-ribulose (MNXM1371690; chebi:17173), C5H10O5, charge 0, SMILES O=C(CO)[C@H](O)[C@H](O)CO

The same reaction in each source database:
- VMH ARABI: D-Arabinose => D-ribulose
- VMH RBLIi: D-ribulose => D-Arabinose
